iETEC_1333: Tryptophan metabolism
Organism: Escherichia coli ETEC H10407
1 reaction and 1 gene.

1. Tryptophan transaminase (TRPTA), EC 2.6.1.27
   2-Oxoglutarate + L-Tryptophan <-> L-Glutamate + Indolepyruvate C11H8NO3  (cytosol)
   Genes: ETEC_4364